Target: S1P1 receptor
Class: G protein-coupled receptor
Family: Lysophospholipid (S1P) receptors
Genes: human S1PR1; mouse S1pr1; rat S1pr1

Ligands:
1. Endogenous: sphingosine 1-phosphate (agonist; pEC50 7.1-9.4; human; PMID 11705398, 17114004, 9765227, 11967257, 14732717)
2. Endogenous: sphingosine 1-phosphate (agonist; pEC50 9.5; human; PMID 31805144)
3. Approved drug: etrasimod (agonist; pEC50 8.2; human; PMID 25516790)
4. Approved drug: etrasimod (agonist; pEC50 9.2; human; PMID 31805144)
5. Approved drug: fingolimod (agonist; pIC50 6.1; human; PMID 15615513)
6. Approved drug: ozanimod (agonist, selective; pEC50 9.8; human; PMID 18708635, 26990079)
7. Approved drug: ozanimod (agonist, selective; pEC50 9.4; human; PMID 26990079)
8. Approved drug: ozanimod (agonist; pEC50 9.5; human; PMID 31805144)
9. Approved drug: ponesimod (agonist, selective; pEC50 8.0; human; PMID 20446681)
10. Approved drug: siponimod (agonist; pEC50 9.4; human; PMID 24900670, 29735753)
11. Approved drug: siponimod (agonist; pEC50 10.1; human; PMID 31805144)
12. A-971432 (agonist; pIC50 6.4; human; PMID 26509640)
13. AFD(R) (agonist; pEC50 8.4-8.8; human; PMID 11967257)
14. ASP4058 (agonist, selective; pIC50 8.1; human; PMID 25347187)
15. AUY954 (agonist, selective; pEC50 9.1; mouse; PMID 17114004)
16. AUY954 (agonist; pEC50 8.9; human; PMID 17114004)
17. BMS-986104 derivative 12 (agonist, biased agonist; pEC50 8.7; human; PMID 33492963)
18. BMS-986104 derivative 24 (agonist, biased agonist; pEC50 8.7; human; PMID 33492963)
19. BMS-986166 (agonist, partial agonist; pEC50 9.2; human; PMID 30785748)
20. CYM5181 (agonist, selective; pEC50 8.5; human; PMID 18708635)
21. CYM5442 (agonist, selective; pEC50 8.9; human; PMID 18708635)
22. GSK2018682 (agonist; pEC50 7.7; human; PMID 27128606)
23. RP-001 (agonist, selective; pEC50 11.1; human; PMID 21445057)
24. RP-101075 (agonist; pEC50 9.6; human; PMID 29608575)
25. SAR247799 (agonist, biased agonist; pEC50 6.3-7.9; human; Preferentially activates downstream G protein signaling to a greater extent than β-arrestin and internalization signaling pathways.; PMID 32487716)
26. SEW2871 (agonist; pKi 5.5-7.7; human; PMID 14732717)
27. SEW2871 (agonist, selective; pEC50 7.5-7.9; human; PMID 18708635, 14732717)
28. SEW2871 (agonist, selective; pEC50 7.7; mouse; PMID 14732717)
29. ST-1478 (agonist; human; PMID 33460688)
30. ST-1505 (agonist; human; PMID 33460688)
31. ST-2191 (agonist; pEC50 5.7; human; PMID 34500564)
32. amiselimod phosphate (agonist; pEC50 10.1; human; PMID 27714763)
33. amiselimod phosphate (agonist; pEC50 10.9; human; PMID 31805144)
34. cenerimod (agonist, selective; pEC50 9.0; human; PMID 29226621)
35. compound 26 [PMID: 16190743] (agonist; pIC50 9.2; human; PMID 16190743)
36. compound 43 [PMID: 26751273] (agonist, selective; pEC50 8.8; human; PMID 26751273)
37. fingolimod-phosphate (agonist; pEC50 8.1-9.5; human; PMID 11967257, 14747617)
38. fingolimod-phosphate (agonist; pEC50 9.5; human; PMID 14747617)
39. fingolimod-phosphate (agonist; pIC50 9.5; human; PMID 14747617)
40. fingolimod-phosphate (agonist; pEC50 8.2-9.5; mouse; PMID 17898319, 11967257)
41. icanbelimod (agonist; pEC50 8.0; human)
42. mocravimod-phosphate (agonist, selective; pEC50 9.1; mouse; PMID 17898319)
43. mocravimod-phosphate (agonist, full agonist; pEC50 8.8; rat; PMID 17006328)
44. proximod (agonist; pEC50 5.8; human; PMID 27068143)
45. proximod (agonist; pEC50 6.2; human)
46. sphingosine 1-phosphate (agonist; pKd 7.9-9.4; human; PMID 10446161, 17170199)
47. sphingosine 1-phosphate (agonist; pEC50 8.9; mouse; PMID 17114004, 14732717)
48. NIBR-0213 (antagonist; pKd 9.4; human; PMID 22999882)
49. NIBR-0213 (antagonist, selective; pIC50 8.6; human; PMID 22999882)
50. SPM-354 (antagonist; pA2 7.8; human; PMID 26494861)
51. VPC03090-P (antagonist; pKi 7.7-7.8; mouse; PMID 21632869)
52. VPC03090-P (antagonist; pKi 7.6-7.7; human; PMID 21632869)
53. VPC23019 (antagonist; pKi 7.9; human; PMID 15590668)
54. VPC44116 (antagonist; pIC50 7.6; human; PMID 17113298)
55. VPC44116 (antagonist; pKi 8.5; human; PMID 17113298)
56. W146 (antagonist, selective; pKi 7.1; human; PMID 16829954)

Rank order of potency: sphingosine 1-phosphate > dihydrosphingosine 1-phosphate (Human)
Rank order of potency: sphingosine 1-phosphate > dihydrosphingosine 1-phosphate (None)